Hydrocarbons, Halogenated
Homo sapiens, Comparative Toxicogenomics Database, MeSH D006846

Interactions in context:
- GSTT1 protein affects the metabolism of and results in increased activity of Hydrocarbons, Halogenated (PMID 11511186)

Effects on cell and tissue processes:
- [Antineoplastic Agents affects xenobiotic metabolic process] which results in increased abundance of Hydrocarbons, Halogenated, in Adipose Tissue, White (PMID 28288811)
